Pathway of secondary carotenoid synthesis in H
Phytoene Desaturase Is Localized Exclusively in the Chloroplast and Up-Regulated at the mRNA Level during Accumulation of Secondary Carotenoids in Haematococcus pluvialis (Volvocales, Chlorophyceae). Kay Grünewald, et al. Plant Physiol. 2000 Apr;122(4):1261-1268. PMC58962, Figure 1

Pathway of secondary carotenoid synthesis in H. pluvialis. Data are presented in this paper for the enzymes shown in black boxes. Enzyme designation is according to the corresponding gene: CRTL-B, lycopene β-cyclase; CRTO, β-carotene oxygenase; CRTR-B, β-ring hydroxylase; GGPS, geranylgeranyl diphosphate synthase; IPI, isopentenyl diphosphate isomerase; PDS, phytoene desaturase; PSY, phytoene synthase; ZDS, ζ-carotene desaturase.

Automatic matches of the figure's words to Homo sapiens gene names (unchecked): SLC26A4
